MNXR107337: 3'-phosphoadenylylsulfate:quercetin 3-sulfotransferase

Reaction: adenosine 3',5'-bisphosphate (MNXM1103458) + quercetin 3-sulfate (MNXM1591) + H(+) (MNXM1) = 3'-phosphoadenylyl sulfate (MNXM1104555) + quercetin (MNXM620)
Mass and charge balanced.
Compounds:
- adenosine 3',5'-bisphosphate (MNXM1103458; chebi:58343), C10H11N5O10P2, charge -4, SMILES NC1=NC=NC2=C1N=CN2[C@@H]1O[C@H](COP(=O)([O-])[O-])[C@@H](OP(=O)([O-])[O-])[C@H]1O
- quercetin 3-sulfate (MNXM1591; chebi:58254), C15H8O10S, charge -2, SMILES O=C1C(OS(=O)(=O)[O-])=C(C2=CC(O)=C(O)C=C2)OC2=CC([O-])=CC(O)=C12
- H(+) (MNXM1; mnx:PROTON), H, charge 1, SMILES [H+]
- 3'-phosphoadenylyl sulfate (MNXM1104555; chebi:58339), C10H11N5O13P2S, charge -4, SMILES NC1=NC=NC2=C1N=CN2[C@@H]1O[C@H](COP(=O)([O-])OS(=O)(=O)[O-])[C@@H](OP(=O)([O-])[O-])[C@H]1O
- quercetin (MNXM620; chebi:57694), C15H9O7, charge -1, SMILES O=C1C(O)=C(C2=CC(O)=C(O)C=C2)OC2=C1C(O)=CC([O-])=C2
EC numbers: 2.8.2.25 (flavonol 3-sulfotransferase)

The same reaction in each source database:
- KEGG R02159 (3'-phosphoadenylylsulfate:quercetin 3-sulfotransferase): 3'-Phosphoadenylyl sulfate + Quercetin <=> Adenosine 3',5'-bisphosphate + Quercetin 3-sulfate
- MetaCyc FLAVONOL-3-SULFOTRANSFERASE-RXN: quercetin + 3'-phosphoadenylyl-sulfate => H+ + adenosine 3',5'-bisphosphate + quercetin 3-sulfate
- Rhea 13453: quercetin + 3'-phosphoadenylyl sulfate = quercetin 3-sulfate + adenosine 3',5'-bisphosphate + H(+)
- SABIO-RK 2138: 3'-Phosphoadenylyl sulfate + Quercetin = Adenosine 3',5'-bisphosphate + Quercetin 3-sulfate
- ModelSEED rxn01558 (3'-Phosphoadenylylsulfate:quercetin 3-sulfotransferase; 3'-phosphoadenylyl-sulfate:quercetin 3-sulfotransferase; R02159; flavonol 3-sulfotransferase): 3-phosphoadenylylsulfate + Quercetin = Adenosine 3-5-bisphosphate + H+ + Quercetin 3-sulfate
- ModelSEED rxn33019 (3'-Phosphoadenylylsulfate:quercetin 3-sulfotransferase; 3'-phosphoadenylyl-sulfate:quercetin 3-sulfotransferase; flavonol 3-sulfotransferase; rxn700_x): 3-phosphoadenylylsulfate + Quercetin = Adenosine 3-5-bisphosphate + H+ + Quercetin 3-sulfate
